# OSM (oncostatin M)

Organism: Homo sapiens
Source: CollecTRI2
Regulator class: other regulator or complex
Content: signed links from curated resources and from text mining of abstracts (ExTRI2); counts in brackets are statements of an increase or a decrease

Activated targets (1):
- AHR (aryl hydrocarbon receptor): SIGNOR (2 up, 0 down); PMID 24127753
